Reaction: D-Xylulose 1-phosphate (MNXM1368535) = 2 H(+) (MNXM1) + glycolaldehyde (MNXM734590) + dihydroxyacetone phosphate (MNXM77)
Mass and charge balanced.
Compounds:
- D-Xylulose 1-phosphate (MNXM1368535; chebi:189017), C5H11O8P, charge 0, SMILES O=C(COP(=O)(O)O)[C@@H](O)[C@H](O)CO
- H(+) (MNXM1; mnx:PROTON), H, charge 1, SMILES [H+]
- glycolaldehyde (MNXM734590; chebi:17071), C2H4O2, charge 0, SMILES O=CCO
- dihydroxyacetone phosphate (MNXM77; chebi:57642), C3H5O6P, charge -2, SMILES O=C(CO)COP(=O)([O-])[O-]

The same reaction in each source database:
- SABIO-RK: D-Xylulose 1-phosphate = Glycerone phosphate + Glycolaldehyde

Names: fructose-bisphosphate aldolase
EC numbers: 4.1.2.13 (fructose-bisphosphate aldolase)
Source identifiers: SABIO-RK 9622
MetaNetX MNXR133850
